Possible Homo sapiens genes, matched automatically to the figure's text: HK2, KDM3A, PTEN, KDM4C, MTOR, FBP1, VHL, SIRT3, SIRT6, MYC, LDHA, GLS, SLC1A5, SIRT4
Possible Mus musculus genes, matched automatically to the figure's text: Hk2, Kdm3a, smc, Pten, Kdm4c, Mtor, Hif1a, Fbp1, Vhl, Sirt3, Sirt6, Myc, Ldha, Gls, Slc1a5, Sirt4

Caption: DNA hypermethylation, histone demethylases and histone deacetylases effect on the metabolic enzymes expression involved in glycolysis and glutaminolysis. Epigenetic mechanisms are associated with a metabolic cancer cell reprogramming by transcriptional repression of gluconeogenic enzymes and consequently activation of glycolytic pathway and glutaminolysis, where myc and HIF-1α transcription factors are important modulators. G6P, glucose 6-phospatase; GLS, glutaminase; GLUT1, glucose transporter 1; GLUT3, glucose transporter3; FBP1, fructose 1,6-biphosphatase; HK2, hexokinase2; LDHA; lactate dehydrogenase A; MCT4, monocarboxylate transporter 4; PKM2, pyruvate kinase M2; SLC1A5, glutamine transporter ASCT2.
Paper: Metabolism and Epigenetic Interplay in Cancer: Regulation and Putative Therapeutic Targets. Vera Miranda-Gonçalves, et al. Front Genet. 2018;9:427. PMC6190739, F3
Pathway figure: DNA hypermethylation, histone demethylases and histone deacetylases effect on the metabolic enzymes expression involved in glycolysis and glutaminolysis
